RHEA:49948: dihydrophenazinedicarboxylate synthase

Enzyme classification: EC 1.10.3.16, dihydrophenazinedicarboxylate synthase
Equation: (1R)-1,4,5,10-tetrahydrophenazine-1-carboxylate + O2 = (10aS)-10,10a-dihydrophenazine-1-carboxylate + H2O2
Left side:
- (1R)-1,4,5,10-tetrahydrophenazine-1-carboxylate: CHEBI:132005; formula C13H11N2O2, charge -1; SMILES O=C([O-])[C@@H]1C=CCC2=C1Nc1ccccc1N2
- O2 [dioxygen]: CHEBI:15379; formula O2, charge 0; SMILES O=O
Right side:
- (10aS)-10,10a-dihydrophenazine-1-carboxylate: CHEBI:132003; formula C13H9N2O2, charge -1; SMILES O=C([O-])C1=CC=CC2=Nc3ccccc3N[C@@H]12
- H2O2 [hydrogen peroxide]: CHEBI:16240; formula H2O2, charge 0; SMILES OO
Reaction SMILES (left to right): O=C([O-])[C@@H]1C=CCC2=C1NC1=C(C=CC=C1)N2.O=O>>[H][C@@]12NC3=C(C=CC=C3)/N=C\1C=CC=C2C(=O)[O-].[H]OO[H]
Status: approved, chemically balanced.
Cross-references: MetaCyc RXN-17693

Enzymes curated in Swiss-Prot (3 proteins, 3 organisms):
- Burkholderia lata (strain ATCC 17760 / DSM 23089 / LMG 22485 / NCIMB 9086 / R18194 / 383): phzG, Dihydrophenazinedicarboxylate synthase (Q396C5; physiological direction left-to-right; experimental; PMID:23897464)
- Pseudomonas fluorescens: phzG, Dihydrophenazinedicarboxylate synthase (Q51793; physiological direction left-to-right; experimental; PMID:23897464)
- Pseudomonas chlororaphis (Pseudomonas aureofaciens): phzD, Dihydrophenazinedicarboxylate synthase (Q51521; physiological direction left-to-right; by similarity)

Literature: PMID:23897464
